Pathway figure: Major TLR signaling pathways
Paper: LPS and PAN-induced podocyte injury in an in vitro model of minimal change disease: changes in TLR profile. Tarak Srivastava, et al. J Cell Commun Signal. 2013 Mar;7(1):49-60. PMC3590361, F1

Caption: Schematic representation of major TLR signaling pathways. The toll-like receptor (TLR) signaling pathways converge through two major signaling molecules, MyD88 or TRIF. The MyD88-dependent pathway activates NF-κB and transcription of inflammatory cytokines. The TRIF pathway leads to transcription of type I Interferons. [MyD88: myeloid differentiation primary-response protein 88, IFN: Interferon, IRF-3: IFN-regulatory factor-3, NF-κB: Nuclear factor-κB, LRR: leucine rich repeats, TIR: Toll/interleukin-1 receptor, TRIF: TIR-domain-containing adaptor protein inducing IFN-β]
